MNXR101486: L methionine R oxide H2O2

Reaction: H2O2 (MNXM732620) + L-methionine (MNXM738804) = L methionine R oxide (MNXM8825) + H2O (WATER)
Not balanced or not checked.
Compounds:
- H2O2 (MNXM732620; chebi:16240), H2O2, charge 0, SMILES [H]OO[H]
- L-methionine (MNXM738804; chebi:57844), C5H11NO2S, charge 0, SMILES CSCC[C@H]([NH3+])C(=O)[O-]
- L methionine R oxide (MNXM8825; biggM:metox__R)
- H2O (WATER; mnx:WATER), H2O, charge 0, SMILES [H]O[H]

The same reaction in each source database:
- BiGG METSR_R2 (L methionine R oxide H2O2): H2O H2O + L methionine R oxide C5H11NO3S = Hydrogen peroxide + L-Methionine
- ModelSEED rxn09941 (L-methionine R-oxide (H2O2); METSR-R2): H2O2 + L-Methionine = H2O + L-methionine R-oxide
